Tsc2 (MGI:MGI:102548)
Organism: Mus musculus
Type: Gene Ontology causal activity model

Annotated activities:
- Tsc2 has 14-3-3 protein binding [direct assay: PMID 18198340]
- Tsc2 acts causally upstream of or within negative regulation of cell population proliferation [genetic interaction, mutant phenotype: PMID 10096549, PMID 10491404, PMID 10827137, PMID 16027168, PMID 16027169]
- Tsc2 acts causally upstream of or within regulation of insulin receptor signaling pathway [mutant phenotype: PMID 12403809]
- Tsc2 acts causally upstream of or within protein import into nucleus [mutant phenotype: PMID 10827137]
- Tsc2 acts causally upstream of or within cellular response to insulin stimulus [mutant phenotype: PMID 18511518]
- Tsc2 acts causally upstream of or within regulation of endocytosis [mutant phenotype: PMID 10827137]
- Tsc2 acts causally upstream of or within negative regulation of protein kinase activity (input Rps6kb2) [mutant phenotype: PMID 15249583]
- Tsc2 acts causally upstream of or within intracellular protein localization [direct assay: PMID 11741832]
- Tsc2 acts causally upstream of or within positive regulation of insulin receptor signaling pathway [genetic interaction: PMID 15249583]
- Tsc2 acts causally upstream of or within negative regulation of phosphatidylinositol 3-kinase/protein kinase B signal transduction (occurs in lymph node) [genetic interaction, mutant phenotype: PMID 16027169]
- Tsc2 acts causally upstream of or within heart development (results in development of heart) [mutant phenotype: PMID 10096549]
- Tsc2 acts causally upstream of or within positive regulation of macroautophagy [mutant phenotype: PMID 20453062]
- Tsc2 acts causally upstream of or within negative regulation of protein kinase activity (input Rps6kb1) [mutant phenotype: PMID 15249583]
- Tsc2 acts causally upstream of or within positive chemotaxis (occurs in fibroblast) [mutant phenotype: PMID 15249583]
- Tsc2 acts causally upstream of or within negative regulation of TOR signaling [mutant phenotype: PMID 18198340]
- Tsc2 acts causally upstream of or within negative regulation of cell size [sequence orthology: PMID 16286931]
- Tsc2 acts causally upstream of or within cell projection organization [sequence orthology: PMID 16286931]
- Tsc2 acts causally upstream of or within response to hypoxia [mutant phenotype: PMID 18198340]
- Tsc2 acts causally upstream of or within D-glucose import across plasma membrane [mutant phenotype: PMID 18511518]
- Tsc2 acts causally upstream of or within neural tube closure [mutant phenotype: PMID 10096549]
- Tsc2 acts causally upstream of or within protein transport into plasma membrane raft [mutant phenotype: PMID 18511518]
- Tsc2 acts causally upstream of or within positive regulation of transcription by RNA polymerase II [mutant phenotype: PMID 23858058]
- Tsc2 has protein binding; input Tsc1 [physical interaction: PMID 11741832]
Other statements:
- Tsc2 (located in cytoplasm) [direct assay: PMID 11741832]